MNXR187664: reaction in the MetaNetX namespace

Reaction: H(+) (MNXM1) + (15R)-hydroxy-(5Z,8Z,11Z,13E)-eicosatetraenoate (MNXM734295) + O2 (MNXM735438) = 6-epi-lipoxin A4 (MNXM735217)
Mass and charge balanced.
Compounds:
- H(+) (MNXM1; mnx:PROTON), H, charge 1, SMILES [H+]
- (15R)-hydroxy-(5Z,8Z,11Z,13E)-eicosatetraenoate (MNXM734295; chebi:78837), C20H31O3, charge -1, SMILES CCCCC[C@@H](O)/C=C/C=C\C/C=C\C/C=C\CCCC(=O)[O-]
- O2 (MNXM735438; chebi:15379), O2, charge 0, SMILES O=O
- 6-epi-lipoxin A4 (MNXM735217; chebi:63990), C20H32O5, charge 0, SMILES CCCCC[C@H](O)/C=C/C=C\C=C\C=C\[C@H](O)[C@@H](O)CCCC(=O)O

The same reaction in each source database:
- ModelSEED rxn47836: O2 + (15R)-hydroxyeicosapentaenoate = 15 epi-lipoxin A4
